Transport, extracellular in Homo sapiens (part 5 of 11)
Subsystem of Recon 2, a genome-scale metabolic model of Homo sapiens, version 2.04. It holds 1550 reactions and 255 genes.

- L-histidine [extracellular space] + L-phenylalanine [cytosol] → L-phenylalanine [extracellular space] + L-histidine [cytosol]. Amino Acid-Polyamine-Organocation (APC) TCDB:2.A.3.8.15, encoded by SLC7A9. PMID 14770309, 14770310.
- Sodium [extracellular space] + L-tyrosine [extracellular space] + L-histidine [cytosol] → Sodium [cytosol] + L-histidine [extracellular space] + L-tyrosine [cytosol]. Y+LAT2 Utilized transport, encoded by SLC7A6. PMID 14770309, 14770310.
- L-histidine [extracellular space] + L-tyrosine [cytosol] → L-tyrosine [extracellular space] + L-histidine [cytosol]. Amino Acid-Polyamine-Organocation (APC) TCDB:2.A.3.8.15, encoded by SLC7A9. PMID 14770309, 14770310.
- Sodium [extracellular space] + L-leucine [extracellular space] + L-histidine [cytosol] → Sodium [cytosol] + L-histidine [extracellular space] + L-leucine [cytosol]. Y+LAT2 Utilized transport, encoded by SLC7A6. PMID 14770309, 14770310.
- L-histidine [extracellular space] + L-leucine [cytosol] → L-leucine [extracellular space] + L-histidine [cytosol]. Amino Acid-Polyamine-Organocation (APC) TCDB:2.A.3.8.15, encoded by SLC7A9. PMID 14770309, 14770310.
- Sodium [extracellular space] + L-proline [extracellular space] + L-histidine [cytosol] → Sodium [cytosol] + L-histidine [extracellular space] + L-proline [cytosol]. Y+LAT2 Utilized transport, encoded by SLC7A6. PMID 14770309, 14770310.
- L-histidine [extracellular space] + L-proline [cytosol] → L-proline [extracellular space] + L-histidine [cytosol]. Amino Acid-Polyamine-Organocation (APC) TCDB:2.A.3.8.15, encoded by SLC7A9. PMID 14770309, 14770310.
- Sodium [extracellular space] + L-valine [extracellular space] + L-histidine [cytosol] → Sodium [cytosol] + L-histidine [extracellular space] + L-valine [cytosol]. Y+LAT2 Utilized transport, encoded by SLC7A6. PMID 14770309, 14770310.
- L-histidine [extracellular space] + L-valine [cytosol] → L-valine [extracellular space] + L-histidine [cytosol]. Amino Acid-Polyamine-Organocation (APC) TCDB:2.A.3.8.15, encoded by SLC7A9. PMID 14770309, 14770310.
- Sodium [extracellular space] + L-threonine [extracellular space] + L-histidine [cytosol] → Sodium [cytosol] + L-threonine [cytosol] + L-histidine [extracellular space]. Y+LAT2 Utilized transport, encoded by SLC7A6. PMID 14770309, 14770310.
- L-threonine [cytosol] + L-histidine [extracellular space] → L-threonine [extracellular space] + L-histidine [cytosol]. Amino Acid-Polyamine-Organocation (APC) TCDB:2.A.3.8.15, encoded by SLC7A9. PMID 14770309, 14770310.
- Sodium [extracellular space] + L-homoserine [extracellular space] + L-histidine [cytosol] → Sodium [cytosol] + L-histidine [extracellular space] + L-homoserine [cytosol]. Y+LAT2 Utilized transport, encoded by SLC7A6. PMID 14770309, 14770310.
- L-histidine [extracellular space] + L-isoleucine [cytosol] → L-isoleucine [extracellular space] + L-histidine [cytosol]. Amino Acid-Polyamine-Organocation (APC) TCDB:2.A.3.8.15, encoded by SLC7A9. PMID 14770309, 14770310.
- Sodium [extracellular space] + L-isoleucine [extracellular space] + L-histidine [cytosol] → Sodium [cytosol] + L-histidine [extracellular space] + L-isoleucine [cytosol]. Y+LAT2 Utilized transport, encoded by SLC7A6. PMID 14770309, 14770310.
- L-histidine [cytosol] ⇌ L-histidine [extracellular space]. Transport of L-Histidine by y+ transporter, encoded by SLC7A1. PMID 14770310, 12506130, 17494634, 18195088. ubiquitously expressed y+ transport system, mediates uniport transport of arginine, lysine, ornithine and histidine. (PMID:18195088). Located on the basolateral surface, mediates a bidirectional uniport transport of actionic amino acid and is Na+ independent (PMID: 17494634). Recon 1 contains the reactions but with irrversible form.
- H+ [cytosol] + Sodium [extracellular space] + L-histidine [extracellular space] ⇌ H+ [extracellular space] + Sodium [cytosol] + L-histidine [cytosol]. Transport of L-Histidine into the cell coupled with co-transport with Sodium and counter transport with proton by SNAT5 transporter., encoded by SLC38A5. PMID 12845534, 18195088. SNAT5 performs both symport with sodium and antiport with proton, for the net transport of neutral amino acid into the cell. Cellular localization has been reported in stomach, brain, liver, lung, small intestine, spleen, colon and kidney. (PMID: 12845534)
- L-serine [extracellular space] + L-isoleucine [cytosol] ⇌ L-serine [cytosol] + L-isoleucine [extracellular space]. Amino Acid-Polyamine-Organocation (APC) TCDB:2.A.3.8.1, encoded by SLC7A5. PMID 14770309, 14770310.
- Sodium [extracellular space] + L-isoleucine [extracellular space] → Sodium [cytosol] + L-isoleucine [cytosol]. L-isoleucine transport in via sodium symport, encoded by (SLC6A14) or ((SLC6A19) and (CLTRN or ACE2)). PMID 11133652, 12719981.
- L-methionine [extracellular space] + L-isoleucine [cytosol] ⇌ L-methionine [cytosol] + L-isoleucine [extracellular space]. Amino Acid-Polyamine-Organocation (APC) TCDB:2.A.3.8.1, encoded by SLC7A5. PMID 14770309, 14770310.
- L-tryptophan [extracellular space] + L-isoleucine [cytosol] ⇌ L-isoleucine [extracellular space] + L-tryptophan [cytosol]. Amino Acid-Polyamine-Organocation (APC) TCDB:2.A.3.8.1, encoded by SLC7A5. PMID 14770309, 14770310.
- L-phenylalanine [extracellular space] + L-isoleucine [cytosol] ⇌ L-isoleucine [extracellular space] + L-phenylalanine [cytosol]. Amino Acid-Polyamine-Organocation (APC) TCDB:2.A.3.8.1, encoded by SLC7A5. PMID 14770309, 14770310.
- L-tyrosine [extracellular space] + L-isoleucine [cytosol] ⇌ L-isoleucine [extracellular space] + L-tyrosine [cytosol]. Amino Acid-Polyamine-Organocation (APC) TCDB:2.A.3.8.1, encoded by SLC7A5. PMID 14770309, 14770310.
- L-leucine [extracellular space] + L-isoleucine [cytosol] ⇌ L-isoleucine [extracellular space] + L-leucine [cytosol]. Amino Acid-Polyamine-Organocation (APC) TCDB:2.A.3.8.1, encoded by SLC7A5. PMID 14770309, 14770310.
- L-proline [extracellular space] + L-isoleucine [cytosol] ⇌ L-isoleucine [extracellular space] + L-proline [cytosol]. Amino Acid-Polyamine-Organocation (APC) TCDB:2.A.3.8.1, encoded by SLC7A5. PMID 14770309, 14770310.
- L-valine [extracellular space] + L-isoleucine [cytosol] ⇌ L-isoleucine [extracellular space] + L-valine [cytosol]. Amino Acid-Polyamine-Organocation (APC) TCDB:2.A.3.8.1, encoded by SLC7A5. PMID 14770309, 14770310.
- L-threonine [extracellular space] + L-isoleucine [cytosol] ⇌ L-threonine [cytosol] + L-isoleucine [extracellular space]. Amino Acid-Polyamine-Organocation (APC) TCDB:2.A.3.8.1, encoded by SLC7A5. PMID 14770309, 14770310.
- Sodium [extracellular space] + L-serine [cytosol] + L-isoleucine [extracellular space] → Sodium [cytosol] + L-serine [extracellular space] + L-isoleucine [cytosol]. Y+LAT2 Utilized transport, encoded by SLC7A6. PMID 14770309, 14770310.
- Sodium [extracellular space] + L-serine [extracellular space] + L-isoleucine [cytosol] → Sodium [cytosol] + L-serine [cytosol] + L-isoleucine [extracellular space]. Y+LAT2 Utilized transport, encoded by SLC7A6. PMID 14770309, 14770310.
- Sodium [extracellular space] + L-methionine [cytosol] + L-isoleucine [extracellular space] → Sodium [cytosol] + L-methionine [extracellular space] + L-isoleucine [cytosol]. Y+LAT2 Utilized transport, encoded by SLC7A6. PMID 14770309, 14770310.
- Sodium [extracellular space] + L-methionine [extracellular space] + L-isoleucine [cytosol] → Sodium [cytosol] + L-methionine [cytosol] + L-isoleucine [extracellular space]. Y+LAT2 Utilized transport, encoded by SLC7A6. PMID 14770309, 14770310.
- Sodium [extracellular space] + L-isoleucine [extracellular space] + L-tryptophan [cytosol] → Sodium [cytosol] + L-tryptophan [extracellular space] + L-isoleucine [cytosol]. Y+LAT2 Utilized transport, encoded by SLC7A6. PMID 14770309, 14770310.
- Sodium [extracellular space] + L-tryptophan [extracellular space] + L-isoleucine [cytosol] → Sodium [cytosol] + L-isoleucine [extracellular space] + L-tryptophan [cytosol]. Y+LAT2 Utilized transport, encoded by SLC7A6. PMID 14770309, 14770310.
- Sodium [extracellular space] + L-isoleucine [extracellular space] + L-phenylalanine [cytosol] → Sodium [cytosol] + L-phenylalanine [extracellular space] + L-isoleucine [cytosol]. Y+LAT2 Utilized transport, encoded by SLC7A6. PMID 14770309, 14770310.
- Sodium [extracellular space] + L-phenylalanine [extracellular space] + L-isoleucine [cytosol] → Sodium [cytosol] + L-isoleucine [extracellular space] + L-phenylalanine [cytosol]. Y+LAT2 Utilized transport, encoded by SLC7A6. PMID 14770309, 14770310.
- Sodium [extracellular space] + L-isoleucine [extracellular space] + L-tyrosine [cytosol] → Sodium [cytosol] + L-tyrosine [extracellular space] + L-isoleucine [cytosol]. Y+LAT2 Utilized transport, encoded by SLC7A6. PMID 14770309, 14770310.
- Sodium [extracellular space] + L-tyrosine [extracellular space] + L-isoleucine [cytosol] → Sodium [cytosol] + L-isoleucine [extracellular space] + L-tyrosine [cytosol]. Y+LAT2 Utilized transport, encoded by SLC7A6. PMID 14770309, 14770310.
- Sodium [extracellular space] + L-isoleucine [extracellular space] + L-leucine [cytosol] → Sodium [cytosol] + L-leucine [extracellular space] + L-isoleucine [cytosol]. Y+LAT2 Utilized transport, encoded by SLC7A6. PMID 14770309, 14770310.
- Sodium [extracellular space] + L-leucine [extracellular space] + L-isoleucine [cytosol] → Sodium [cytosol] + L-isoleucine [extracellular space] + L-leucine [cytosol]. Y+LAT2 Utilized transport, encoded by SLC7A6. PMID 14770309, 14770310.
- Sodium [extracellular space] + L-isoleucine [extracellular space] + L-proline [cytosol] → Sodium [cytosol] + L-proline [extracellular space] + L-isoleucine [cytosol]. Y+LAT2 Utilized transport, encoded by SLC7A6. PMID 14770309, 14770310.
- Sodium [extracellular space] + L-proline [extracellular space] + L-isoleucine [cytosol] → Sodium [cytosol] + L-isoleucine [extracellular space] + L-proline [cytosol]. Y+LAT2 Utilized transport, encoded by SLC7A6. PMID 14770309, 14770310.
- Sodium [extracellular space] + L-isoleucine [extracellular space] + L-valine [cytosol] → Sodium [cytosol] + L-valine [extracellular space] + L-isoleucine [cytosol]. Y+LAT2 Utilized transport, encoded by SLC7A6. PMID 14770309, 14770310.
- Sodium [extracellular space] + L-valine [extracellular space] + L-isoleucine [cytosol] → Sodium [cytosol] + L-isoleucine [extracellular space] + L-valine [cytosol]. Y+LAT2 Utilized transport, encoded by SLC7A6. PMID 14770309, 14770310.
- Sodium [extracellular space] + L-threonine [cytosol] + L-isoleucine [extracellular space] → Sodium [cytosol] + L-threonine [extracellular space] + L-isoleucine [cytosol]. Y+LAT2 Utilized transport, encoded by SLC7A6. PMID 14770309, 14770310.
- Sodium [extracellular space] + L-threonine [extracellular space] + L-isoleucine [cytosol] → Sodium [cytosol] + L-threonine [cytosol] + L-isoleucine [extracellular space]. Y+LAT2 Utilized transport, encoded by SLC7A6. PMID 14770309, 14770310.
- Sodium [extracellular space] + L-lysinium(1+) [cytosol] + L-isoleucine [extracellular space] → Sodium [cytosol] + L-lysinium(1+) [extracellular space] + L-isoleucine [cytosol]. Y+LAT2 Utilized transport, encoded by SLC7A6. PMID 14770309, 14770310.
- L-lysinium(1+) [extracellular space] + L-isoleucine [cytosol] → L-lysinium(1+) [cytosol] + L-isoleucine [extracellular space]. Amino Acid-Polyamine-Organocation (APC) TCDB:2.A.3.8.15, encoded by SLC7A9. PMID 14770309, 14770310.
- Sodium [extracellular space] + Ornithine [cytosol] + L-isoleucine [extracellular space] → Sodium [cytosol] + Ornithine [extracellular space] + L-isoleucine [cytosol]. Y+LAT2 Utilized transport, encoded by SLC7A6. PMID 14770309, 14770310.
- Ornithine [extracellular space] + L-isoleucine [cytosol] → Ornithine [cytosol] + L-isoleucine [extracellular space]. Amino Acid-Polyamine-Organocation (APC) TCDB:2.A.3.8.15, encoded by SLC7A9. PMID 14770309, 14770310.
- 2 Sodium [extracellular space] + Chloride [extracellular space] + L-isoleucine [extracellular space] → 2 Sodium [cytosol] + Chloride [cytosol] + L-isoleucine [cytosol]. Transport of L-Isoleucine into the intestinal cells by ATB0 transporter, encoded by SLC6A14. PMID 18195088. ATB0 is both sodium and chloride coupled, with reaction stoichiometry 2Na+:1cl:1amino acid. The transporter is localted in the intestine, has a broad substrate specificity (both neutral and cationic amino acids), but is not involved in the transport of aspartate, glutamate and proline (PMID:18195088).
- L-isoleucine [extracellular space] + L-leucine [cytosol] → L-leucine [extracellular space] + L-isoleucine [cytosol]. transport of L-Isoleucine by LAT1 in association with 4F2hc, across the apical surface of the memebranes., encoded by SLC7A5 and SLC3A2. PMID 19035290, 12634921, 11901210, 10958334. leucine is the only amino acid tested for efflux. Expressed in ovary, placenta, brain, spleen, testis, activated lymphocytes and some tumor cells. Functions as a antiport transport system (DOI 10.1016/j.cell.2009.01.02), requires heterodimerization with glycoprotein CD98 (Pflugers Arch-Eur J Physiol (2000) 440:503-512, DOI 10.1007/s004240000274, PMID: 10958334).
- Sodium [extracellular space] + L-serine [cytosol] + L-leucine [extracellular space] → Sodium [cytosol] + L-serine [extracellular space] + L-leucine [cytosol]. Y+LAT2 Utilized transport, encoded by SLC7A6. PMID 14770309, 14770310.
- Sodium [extracellular space] + L-serine [extracellular space] + L-leucine [cytosol] → Sodium [cytosol] + L-serine [cytosol] + L-leucine [extracellular space]. Y+LAT2 Utilized transport, encoded by SLC7A6. PMID 14770309, 14770310.
- Sodium [extracellular space] + L-methionine [cytosol] + L-leucine [extracellular space] → Sodium [cytosol] + L-methionine [extracellular space] + L-leucine [cytosol]. Y+LAT2 Utilized transport, encoded by SLC7A6. PMID 14770309, 14770310.
- Sodium [extracellular space] + L-methionine [extracellular space] + L-leucine [cytosol] → Sodium [cytosol] + L-methionine [cytosol] + L-leucine [extracellular space]. Y+LAT2 Utilized transport, encoded by SLC7A6. PMID 14770309, 14770310.
- Sodium [extracellular space] + L-leucine [extracellular space] + L-tryptophan [cytosol] → Sodium [cytosol] + L-tryptophan [extracellular space] + L-leucine [cytosol]. Y+LAT2 Utilized transport, encoded by SLC7A6. PMID 14770309, 14770310.
- Sodium [extracellular space] + L-tryptophan [extracellular space] + L-leucine [cytosol] → Sodium [cytosol] + L-leucine [extracellular space] + L-tryptophan [cytosol]. Y+LAT2 Utilized transport, encoded by SLC7A6. PMID 14770309, 14770310.
- Sodium [extracellular space] + L-leucine [extracellular space] + L-phenylalanine [cytosol] → Sodium [cytosol] + L-phenylalanine [extracellular space] + L-leucine [cytosol]. Y+LAT2 Utilized transport, encoded by SLC7A6. PMID 14770309, 14770310.
- Sodium [extracellular space] + L-phenylalanine [extracellular space] + L-leucine [cytosol] → Sodium [cytosol] + L-leucine [extracellular space] + L-phenylalanine [cytosol]. Y+LAT2 Utilized transport, encoded by SLC7A6. PMID 14770309, 14770310.
- Sodium [extracellular space] + L-leucine [extracellular space] + L-tyrosine [cytosol] → Sodium [cytosol] + L-tyrosine [extracellular space] + L-leucine [cytosol]. Y+LAT2 Utilized transport, encoded by SLC7A6. PMID 14770309, 14770310.
- Sodium [extracellular space] + L-tyrosine [extracellular space] + L-leucine [cytosol] → Sodium [cytosol] + L-leucine [extracellular space] + L-tyrosine [cytosol]. Y+LAT2 Utilized transport, encoded by SLC7A6. PMID 14770309, 14770310.
- Sodium [extracellular space] + L-leucine [extracellular space] + L-proline [cytosol] → Sodium [cytosol] + L-proline [extracellular space] + L-leucine [cytosol]. Y+LAT2 Utilized transport, encoded by SLC7A6. PMID 14770309, 14770310.
- Sodium [extracellular space] + L-proline [extracellular space] + L-leucine [cytosol] → Sodium [cytosol] + L-leucine [extracellular space] + L-proline [cytosol]. Y+LAT2 Utilized transport, encoded by SLC7A6. PMID 14770309, 14770310.
- Sodium [extracellular space] + L-leucine [extracellular space] + L-valine [cytosol] → Sodium [cytosol] + L-valine [extracellular space] + L-leucine [cytosol]. Y+LAT2 Utilized transport, encoded by SLC7A6. PMID 14770309, 14770310.
- Sodium [extracellular space] + L-valine [extracellular space] + L-leucine [cytosol] → Sodium [cytosol] + L-leucine [extracellular space] + L-valine [cytosol]. Y+LAT2 Utilized transport, encoded by SLC7A6. PMID 14770309, 14770310.
- Sodium [extracellular space] + L-threonine [cytosol] + L-leucine [extracellular space] → Sodium [cytosol] + L-threonine [extracellular space] + L-leucine [cytosol]. Y+LAT2 Utilized transport, encoded by SLC7A6. PMID 14770309, 14770310.
- Sodium [extracellular space] + L-threonine [extracellular space] + L-leucine [cytosol] → Sodium [cytosol] + L-threonine [cytosol] + L-leucine [extracellular space]. Y+LAT2 Utilized transport, encoded by SLC7A6. PMID 14770309, 14770310.
- Sodium [extracellular space] + L-lysinium(1+) [cytosol] + L-leucine [extracellular space] → Sodium [cytosol] + L-lysinium(1+) [extracellular space] + L-leucine [cytosol]. Y+LAT2 Utilized transport, encoded by SLC7A6. PMID 14770309, 14770310.
- L-lysinium(1+) [extracellular space] + L-leucine [cytosol] → L-lysinium(1+) [cytosol] + L-leucine [extracellular space]. Amino Acid-Polyamine-Organocation (APC) TCDB:2.A.3.8.15, encoded by SLC7A9. PMID 14770309, 14770310.
- Sodium [extracellular space] + Ornithine [cytosol] + L-leucine [extracellular space] → Sodium [cytosol] + Ornithine [extracellular space] + L-leucine [cytosol]. Y+LAT2 Utilized transport, encoded by SLC7A6. PMID 14770309, 14770310.
- L-dopa [extracellular space] + L-leucine [cytosol] → L-dopa [cytosol] + L-leucine [extracellular space]. transport of 3,4-Dihydroxy-L-phenylalanine by LAT1 in association with 4F2hc, across the apical surface of the memebranes., encoded by SLC7A5 and SLC3A2. PMID 19035290, 12634921, 11901210, 10958334. leucine is the only amino acid tested for efflux. Expressed in ovary, placenta, brain, spleen, testis, activated lymphocytes and some tumor cells. Functions as a antiport transport system (DOI 10.1016/j.cell.2009.01.02), requires heterodimerization with glycoprotein CD98 (Pflugers Arch-Eur J Physiol (2000) 440:503-512, DOI 10.1007/s004240000274, PMID: 10958334).
- 2 Sodium [extracellular space] + Chloride [extracellular space] + L-leucine [extracellular space] → 2 Sodium [cytosol] + Chloride [cytosol] + L-leucine [cytosol]. Transport of L-Leucine into the intestinal cells by ATB0 transporter, encoded by SLC6A14. PMID 18195088. ATB0 is both sodium and chloride coupled, with reaction stoichiometry 2Na+:1cl:1amino acid. The transporter is localted in the intestine, has a broad substrate specificity (both neutral and cationic amino acids), but is not involved in the transport of aspartate, glutamate and proline (PMID:18195088).
- L-cystine [extracellular space] + L-leucine [cytosol] → L-cystine [cytosol] + L-leucine [extracellular space]. transport of L-Cystine into the cell in exchange for L-Leucine by b0,+AT transporter at the apical surfaces of the membranes of small intestine and renal cells., encoded by SLC7A9 and SLC3A1. PMID 10958334, 19184091, 18195088, 11546643. sodium independant antiport transport system, exchanges di-basic amino acids into the cells and neutral amino acids out of the cell. Located on the apical surfaces of transporting epithelia. Cellular localization being small intestine, kidney (proximal tubule), lung, placenta, brain and thymus. Requires the heterodimerization with rBAT glycoprotein. (PMID: 10958334).
- L-leucine [extracellular space] + L-phenylalanine [cytosol] ⇌ L-phenylalanine [extracellular space] + L-leucine [cytosol]. Transport of L-Leucine into the cell and efflux of L-Phenylalanine out of the cell by LAT2 on the basolateral surfaces of kidney and intestine., encoded by SLC7A8 and SLC3A2. PMID 10574970, 18195088. higer affinity for small neutral amino acids that LAT1, functions as exchanger (antiport system), at the basolateral surface of memebranes in transporting epithelia. Localized in the proximal tubule of kidney, small intestine. Lesser expression in ivary, placenta and brain. Heterodimerization with CD-98 for traficking of the complex to the mebrane. (Pflugers Arch-Eur J Physiol (2000) 440:503-512 DOI 10.1007/s00420000274). LAT2 carries both influx and efflux of phenylalanine, leucine and isoleucine, hence such reactions are reversible.
- H2O + Leucylleucine ⇌ 2 L-leucine in the cytosol. hydrolysis of Leucylleucine in the small intestine for cellular uptake (EC 3.4.13), encoded by LAP3. PMID 1908238, 1931152. both pig(E.C. 3.4.11.5) and human (3.4.11.1) amino peptidase have similar amino acid sequence and catalytic properties (PMID: 1908238)
- Ornithine [extracellular space] + L-leucine [cytosol] → Ornithine [cytosol] + L-leucine [extracellular space]. transport of L-Ornithine  into the cell in exchange for L-Leucine by b0,+AT transporter at the apical surfaces of the membranes of small intestine and renal cells., encoded by SLC7A9 and SLC3A1. PMID 10958334, 19184091, 18195088, 11546643. sodium independant antiport transport system, exchanges di-basic amino acids into the cells and neutral amino acids out of the cell. Located on the apical surfaces of transporting epithelia. Cellular localization being small intestine, kidney (proximal tubule), lung, placenta, brain and thymus. Requires the heterodimerization with rBAT glycoprotein. (PMID: 10958334).
- Ornithine [cytosol] + L-lysinium(1+) [extracellular space] ⇌ L-lysinium(1+) [cytosol] + Ornithine [extracellular space]. Y+LAT2 Utilized transport, encoded by SLC7A6. PMID 14770309, 14770310.
- Sodium [extracellular space] + L-serine [extracellular space] + L-lysinium(1+) [cytosol] → Sodium [cytosol] + L-serine [cytosol] + L-lysinium(1+) [extracellular space]. Serine/Lysine Na-dependent exchange (Ser in), encoded by SLC7A7 and SLC3A1. PMID 14770310. SAB  see PMID 14770310
- Sodium [extracellular space] + L-lysinium(1+) [extracellular space] → Sodium [cytosol] + L-lysinium(1+) [cytosol]. L-lysine transport in via sodium symport, encoded by (SLC6A14) or (SLC22A5). PMID 11133652, 12719981.
- Sodium [extracellular space] + L-lysinium(1+) [cytosol] + L-methionine [extracellular space] → Sodium [cytosol] + L-lysinium(1+) [extracellular space] + L-methionine [cytosol]. Y+LAT2 Utilized transport, encoded by SLC7A6. PMID 14770309, 14770310.
- L-lysinium(1+) [extracellular space] → L-lysinium(1+) [cytosol]. L-lysine transport via diffusion (extracellular to cytosol), encoded by (SLC7A1) or (SLC7A2) or (SLC38A4) or (SLC7A3). PMID 11342143, 11414754, 11591158, 11891586, 12049641, 1348489, 14770310, 7534987, 8954799.
- Sodium [extracellular space] + L-lysinium(1+) [cytosol] + L-tryptophan [extracellular space] → Sodium [cytosol] + L-lysinium(1+) [extracellular space] + L-tryptophan [cytosol]. Y+LAT2 Utilized transport, encoded by SLC7A6. PMID 14770309, 14770310.
- L-serine [cytosol] + L-lysinium(1+) [extracellular space] → L-serine [extracellular space] + L-lysinium(1+) [cytosol]. Amino Acid-Polyamine-Organocation (APC) TCDB:2.A.3.8.15, encoded by SLC7A9. PMID 14770309, 14770310.
- Sodium [extracellular space] + L-lysinium(1+) [cytosol] + L-phenylalanine [extracellular space] → Sodium [cytosol] + L-lysinium(1+) [extracellular space] + L-phenylalanine [cytosol]. Y+LAT2 Utilized transport, encoded by SLC7A6. PMID 14770309, 14770310.
- L-lysinium(1+) [extracellular space] + L-methionine [cytosol] → L-lysinium(1+) [cytosol] + L-methionine [extracellular space]. Amino Acid-Polyamine-Organocation (APC) TCDB:2.A.3.8.15, encoded by SLC7A9. PMID 14770309, 14770310.
- Sodium [extracellular space] + L-lysinium(1+) [cytosol] + L-tyrosine [extracellular space] → Sodium [cytosol] + L-lysinium(1+) [extracellular space] + L-tyrosine [cytosol]. Y+LAT2 Utilized transport, encoded by SLC7A6. PMID 14770309, 14770310.
- L-lysinium(1+) [extracellular space] + L-tryptophan [cytosol] → L-lysinium(1+) [cytosol] + L-tryptophan [extracellular space]. Amino Acid-Polyamine-Organocation (APC) TCDB:2.A.3.8.15, encoded by SLC7A9. PMID 14770309, 14770310.
- Sodium [extracellular space] + L-lysinium(1+) [cytosol] + L-proline [extracellular space] → Sodium [cytosol] + L-lysinium(1+) [extracellular space] + L-proline [cytosol]. Y+LAT2 Utilized transport, encoded by SLC7A6. PMID 14770309, 14770310.
- L-lysinium(1+) [extracellular space] + L-phenylalanine [cytosol] → L-lysinium(1+) [cytosol] + L-phenylalanine [extracellular space]. Amino Acid-Polyamine-Organocation (APC) TCDB:2.A.3.8.15, encoded by SLC7A9. PMID 14770309, 14770310.
- Sodium [extracellular space] + L-lysinium(1+) [cytosol] + L-valine [extracellular space] → Sodium [cytosol] + L-lysinium(1+) [extracellular space] + L-valine [cytosol]. Y+LAT2 Utilized transport, encoded by SLC7A6. PMID 14770309, 14770310.
- L-lysinium(1+) [extracellular space] + L-tyrosine [cytosol] → L-lysinium(1+) [cytosol] + L-tyrosine [extracellular space]. Amino Acid-Polyamine-Organocation (APC) TCDB:2.A.3.8.15, encoded by SLC7A9. PMID 14770309, 14770310.
- Sodium [extracellular space] + L-threonine [extracellular space] + L-lysinium(1+) [cytosol] → Sodium [cytosol] + L-threonine [cytosol] + L-lysinium(1+) [extracellular space]. Y+LAT2 Utilized transport, encoded by SLC7A6. PMID 14770309, 14770310.
- L-lysinium(1+) [extracellular space] + L-proline [cytosol] → L-lysinium(1+) [cytosol] + L-proline [extracellular space]. Amino Acid-Polyamine-Organocation (APC) TCDB:2.A.3.8.15, encoded by SLC7A9. PMID 14770309, 14770310.
- H+ [extracellular space] + L-proline [extracellular space] ⇌ H+ [cytosol] + L-proline [cytosol]. L-proline reversible transport via proton symport, encoded by SLC36A2 or SLC36A1. PMID 11390972, 11959859.
- L-serine [extracellular space] + L-proline [cytosol] ⇌ L-serine [cytosol] + L-proline [extracellular space]. Amino Acid-Polyamine-Organocation (APC) TCDB:2.A.3.8.1, encoded by SLC7A5. PMID 14770309, 14770310.
- Sodium [extracellular space] + L-proline [extracellular space] → Sodium [cytosol] + L-proline [cytosol]. Na+/Proline-L symporter, encoded by (SLC38A4) or (SLC38A1) or (SLC38A2) or ((SLC6A19) and (CLTRN or ACE2)). PMID 10747860, 10891391, 10930503, 11325958, 11342143, 11414754.
- L-methionine [extracellular space] + L-proline [cytosol] ⇌ L-methionine [cytosol] + L-proline [extracellular space]. Amino Acid-Polyamine-Organocation (APC) TCDB:2.A.3.8.1, encoded by SLC7A5. PMID 14770309, 14770310.
- L-methionine [extracellular space] ⇌ L-methionine [cytosol]. L-methionine transport via diffusion (extracellular to cytosol), encoded by (SLC43A1) or (SLC43A2). PMID 12930836, 14624363, 15659399.
- L-serine [extracellular space] + L-methionine [cytosol] ⇌ L-serine [cytosol] + L-methionine [extracellular space]. Amino Acid-Polyamine-Organocation (APC) TCDB:2.A.3.8.1, encoded by SLC7A5. PMID 14770309, 14770310.
- Sodium [extracellular space] + L-methionine [extracellular space] → Sodium [cytosol] + L-methionine [cytosol]. L-methionine transport in via sodium symport, encoded by (SLC38A1) or (SLC6A14) or (SLC38A2) or (SLC22A5) or ((SLC6A19) and (CLTRN or ACE2)). PMID 10747860, 10891391, 10930503, 11325958.
- L-methionine [extracellular space] + L-tryptophan [cytosol] ⇌ L-methionine [cytosol] + L-tryptophan [extracellular space]. Amino Acid-Polyamine-Organocation (APC) TCDB:2.A.3.8.1, encoded by SLC7A5. PMID 14770309, 14770310.
- L-methionine [extracellular space] + L-phenylalanine [cytosol] ⇌ L-methionine [cytosol] + L-phenylalanine [extracellular space]. Amino Acid-Polyamine-Organocation (APC) TCDB:2.A.3.8.1, encoded by SLC7A5. PMID 14770309, 14770310.
- L-methionine [extracellular space] + L-tyrosine [cytosol] ⇌ L-methionine [cytosol] + L-tyrosine [extracellular space]. Amino Acid-Polyamine-Organocation (APC) TCDB:2.A.3.8.1, encoded by SLC7A5. PMID 14770309, 14770310.
- L-methionine [extracellular space] + L-valine [cytosol] ⇌ L-methionine [cytosol] + L-valine [extracellular space]. Amino Acid-Polyamine-Organocation (APC) TCDB:2.A.3.8.1, encoded by SLC7A5. PMID 14770309, 14770310.
- L-threonine [cytosol] + L-methionine [extracellular space] ⇌ L-threonine [extracellular space] + L-methionine [cytosol]. Amino Acid-Polyamine-Organocation (APC) TCDB:2.A.3.8.1, encoded by SLC7A5. PMID 14770309, 14770310.
- Sodium [extracellular space] + L-serine [extracellular space] + L-methionine [cytosol] → Sodium [cytosol] + L-serine [cytosol] + L-methionine [extracellular space]. Y+LAT2 Utilized transport, encoded by SLC7A6. PMID 14770309, 14770310.
- Sodium [extracellular space] + L-serine [cytosol] + L-methionine [extracellular space] → Sodium [cytosol] + L-serine [extracellular space] + L-methionine [cytosol]. Y+LAT2 Utilized transport, encoded by SLC7A6. PMID 14770309, 14770310.
- Sodium [extracellular space] + L-methionine [cytosol] + L-tryptophan [extracellular space] → Sodium [cytosol] + L-methionine [extracellular space] + L-tryptophan [cytosol]. Y+LAT2 Utilized transport, encoded by SLC7A6. PMID 14770309, 14770310.
- Sodium [extracellular space] + L-methionine [extracellular space] + L-tryptophan [cytosol] → Sodium [cytosol] + L-methionine [cytosol] + L-tryptophan [extracellular space]. Y+LAT2 Utilized transport, encoded by SLC7A6. PMID 14770309, 14770310.
- Sodium [extracellular space] + L-methionine [cytosol] + L-phenylalanine [extracellular space] → Sodium [cytosol] + L-methionine [extracellular space] + L-phenylalanine [cytosol]. Y+LAT2 Utilized transport, encoded by SLC7A6. PMID 14770309, 14770310.
- Sodium [extracellular space] + L-methionine [extracellular space] + L-phenylalanine [cytosol] → Sodium [cytosol] + L-methionine [cytosol] + L-phenylalanine [extracellular space]. Y+LAT2 Utilized transport, encoded by SLC7A6. PMID 14770309, 14770310.
- Sodium [extracellular space] + L-methionine [cytosol] + L-tyrosine [extracellular space] → Sodium [cytosol] + L-methionine [extracellular space] + L-tyrosine [cytosol]. Y+LAT2 Utilized transport, encoded by SLC7A6. PMID 14770309, 14770310.
- Sodium [extracellular space] + L-methionine [extracellular space] + L-tyrosine [cytosol] → Sodium [cytosol] + L-methionine [cytosol] + L-tyrosine [extracellular space]. Y+LAT2 Utilized transport, encoded by SLC7A6. PMID 14770309, 14770310.
- Sodium [extracellular space] + L-methionine [cytosol] + L-proline [extracellular space] → Sodium [cytosol] + L-methionine [extracellular space] + L-proline [cytosol]. Y+LAT2 Utilized transport, encoded by SLC7A6. PMID 14770309, 14770310.
- Sodium [extracellular space] + L-methionine [extracellular space] + L-proline [cytosol] → Sodium [cytosol] + L-methionine [cytosol] + L-proline [extracellular space]. Y+LAT2 Utilized transport, encoded by SLC7A6. PMID 14770309, 14770310.
- Sodium [extracellular space] + L-methionine [cytosol] + L-valine [extracellular space] → Sodium [cytosol] + L-methionine [extracellular space] + L-valine [cytosol]. Y+LAT2 Utilized transport, encoded by SLC7A6. PMID 14770309, 14770310.
- Sodium [extracellular space] + L-methionine [extracellular space] + L-valine [cytosol] → Sodium [cytosol] + L-methionine [cytosol] + L-valine [extracellular space]. Y+LAT2 Utilized transport, encoded by SLC7A6. PMID 14770309, 14770310.
- Sodium [extracellular space] + L-threonine [extracellular space] + L-methionine [cytosol] → Sodium [cytosol] + L-threonine [cytosol] + L-methionine [extracellular space]. Y+LAT2 Utilized transport, encoded by SLC7A6. PMID 14770309, 14770310.
- Sodium [extracellular space] + L-threonine [cytosol] + L-methionine [extracellular space] → Sodium [cytosol] + L-threonine [extracellular space] + L-methionine [cytosol]. Y+LAT2 Utilized transport, encoded by SLC7A6. PMID 14770309, 14770310.
- L-methionine [cytosol] + Ornithine [extracellular space] → Ornithine [cytosol] + L-methionine [extracellular space]. Amino Acid-Polyamine-Organocation (APC) TCDB:2.A.3.8.15, encoded by SLC7A9. PMID 14770309, 14770310.
- Sodium [extracellular space] + Ornithine [cytosol] + L-methionine [extracellular space] → Sodium [cytosol] + L-methionine [cytosol] + Ornithine [extracellular space]. Y+LAT2 Utilized transport, encoded by SLC7A6. PMID 14770309, 14770310.
- Ornithine [extracellular space] → Ornithine [cytosol]. ornithine transport via diffusion (extracellular to cytosol), encoded by (SLC7A2) or (SLC7A1) or (SLC7A3). PMID 11591158, 11891586, 12049641, 1348489, 14770310, 7534987, 8954799.
- Sodium [extracellular space] + Ornithine [cytosol] + L-serine [extracellular space] → Sodium [cytosol] + L-serine [cytosol] + Ornithine [extracellular space]. Y+LAT2 Utilized transport, encoded by SLC7A6. PMID 14770309, 14770310.
- L-serine [cytosol] + Ornithine [extracellular space] → Ornithine [cytosol] + L-serine [extracellular space]. Amino Acid-Polyamine-Organocation (APC) TCDB:2.A.3.8.15, encoded by SLC7A9. PMID 14770309, 14770310.
- Sodium [extracellular space] + Ornithine [cytosol] + L-tryptophan [extracellular space] → Sodium [cytosol] + Ornithine [extracellular space] + L-tryptophan [cytosol]. Y+LAT2 Utilized transport, encoded by SLC7A6. PMID 14770309, 14770310.
- Ornithine [extracellular space] + L-tryptophan [cytosol] → Ornithine [cytosol] + L-tryptophan [extracellular space]. Amino Acid-Polyamine-Organocation (APC) TCDB:2.A.3.8.15, encoded by SLC7A9. PMID 14770309, 14770310.
- Sodium [extracellular space] + Ornithine [cytosol] + L-phenylalanine [extracellular space] → Sodium [cytosol] + Ornithine [extracellular space] + L-phenylalanine [cytosol]. Y+LAT2 Utilized transport, encoded by SLC7A6. PMID 14770309, 14770310.
- Ornithine [extracellular space] + L-phenylalanine [cytosol] → Ornithine [cytosol] + L-phenylalanine [extracellular space]. Amino Acid-Polyamine-Organocation (APC) TCDB:2.A.3.8.15, encoded by SLC7A9. PMID 14770309, 14770310.
- Sodium [extracellular space] + Ornithine [cytosol] + L-tyrosine [extracellular space] → Sodium [cytosol] + Ornithine [extracellular space] + L-tyrosine [cytosol]. Y+LAT2 Utilized transport, encoded by SLC7A6. PMID 14770309, 14770310.
- Ornithine [extracellular space] + L-tyrosine [cytosol] → Ornithine [cytosol] + L-tyrosine [extracellular space]. Amino Acid-Polyamine-Organocation (APC) TCDB:2.A.3.8.15, encoded by SLC7A9. PMID 14770309, 14770310.
- Sodium [extracellular space] + Ornithine [cytosol] + L-proline [extracellular space] → Sodium [cytosol] + Ornithine [extracellular space] + L-proline [cytosol]. Y+LAT2 Utilized transport, encoded by SLC7A6. PMID 14770309, 14770310.
- Ornithine [extracellular space] + L-proline [cytosol] → Ornithine [cytosol] + L-proline [extracellular space]. Amino Acid-Polyamine-Organocation (APC) TCDB:2.A.3.8.15, encoded by SLC7A9. PMID 14770309, 14770310.
- Sodium [extracellular space] + Ornithine [cytosol] + L-valine [extracellular space] → Sodium [cytosol] + Ornithine [extracellular space] + L-valine [cytosol]. Y+LAT2 Utilized transport, encoded by SLC7A6. PMID 14770309, 14770310.
- Ornithine [extracellular space] + L-valine [cytosol] → Ornithine [cytosol] + L-valine [extracellular space]. Amino Acid-Polyamine-Organocation (APC) TCDB:2.A.3.8.15, encoded by SLC7A9. PMID 14770309, 14770310.
- Sodium [extracellular space] + Ornithine [cytosol] + L-threonine [extracellular space] → Sodium [cytosol] + L-threonine [cytosol] + Ornithine [extracellular space]. Y+LAT2 Utilized transport, encoded by SLC7A6. PMID 14770309, 14770310.
- L-threonine [cytosol] + Ornithine [extracellular space] → Ornithine [cytosol] + L-threonine [extracellular space]. Amino Acid-Polyamine-Organocation (APC) TCDB:2.A.3.8.15, encoded by SLC7A9. PMID 14770309, 14770310.
- Sodium [extracellular space] + L-serine [cytosol] + L-threonine [extracellular space] → Sodium [cytosol] + L-serine [extracellular space] + L-threonine [cytosol]. L-serine/L-threonine Na-dependent exchange (Thr-L in), encoded by (SLC1A4) or (SLC1A5). PMID 14530974. SAB  see Kanai and Hediger 2004 (2003), PMID 14530974
- Sodium [extracellular space] + L-serine [extracellular space] → Sodium [cytosol] + L-serine [cytosol]. L-serine via sodium symport, encoded by (SLC38A1) or (SLC6A14) or (SLC38A2) or (SLC38A4) or ((SLC6A19) and (CLTRN or ACE2)). PMID 10747860, 10891391, 10930503, 11325958, 11342143, 11414754.
- L-serine [cytosol] + L-cystine [extracellular space] → L-serine [extracellular space] + L-cystine [cytosol]. L-cystine/glycine exchanger (cystine in), encoded by SLC3A1 and SLC7A9. PMID 14770310. SAB  see PMID 14770310
- Sodium [extracellular space] + L-serine [extracellular space] + L-threonine [cytosol] → Sodium [cytosol] + L-serine [cytosol] + L-threonine [extracellular space]. L-serine/L-threonine Na-dependent exchange (Ser-L in), encoded by (SLC1A4) or (SLC1A5). PMID 14530974. SAB  see Kanai and Hediger 2004 (2003), PMID 14530974
- H+ [cytosol] + 2 Sodium [extracellular space] + L-serine [extracellular space] ⇌ H+ [extracellular space] + 2 Sodium [cytosol] + L-serine [cytosol]. Serine transport (Na, H coupled), encoded by SLC38A5. PMID 12845534. SAB based on PMID 12845534
- L-serine [extracellular space] + L-tryptophan [cytosol] ⇌ L-serine [cytosol] + L-tryptophan [extracellular space]. Amino Acid-Polyamine-Organocation (APC) TCDB:2.A.3.8.1, encoded by SLC7A5. PMID 14770309, 14770310.
- L-serine [extracellular space] + L-phenylalanine [cytosol] ⇌ L-serine [cytosol] + L-phenylalanine [extracellular space]. Amino Acid-Polyamine-Organocation (APC) TCDB:2.A.3.8.1, encoded by SLC7A5. PMID 14770309, 14770310.
- Sodium [extracellular space] + L-phenylalanine [extracellular space] → Sodium [cytosol] + L-phenylalanine [cytosol]. L-phenylalanine transport in via sodium symport, encoded by (SLC38A2) or (SLC7A3) or (SLC6A14) or (SLC7A2) or (SLC38A1) or (SLC7A1) or (SLC38A4) or ((SLC6A19) and (CLTRN or ACE2)). PMID 10747860, 10891391, 10930503, 11325958, 11342143, 11414754, 11591158, 11891586, 12049641, 1348489, 14770310, 7534987, 8954799.